# glucokinase
KEGG ortholog K25026
Symbol: glk
EC: 2.7.1.2

Reactions catalysed
* ATP + D-Glucose <=> ADP + D-Glucose 6-phosphate (R00299)
* ATP + beta-D-Glucose <=> ADP + beta-D-Glucose 6-phosphate (R01600)
* ATP + alpha-D-Glucose <=> ADP + alpha-D-Glucose 6-phosphate (R01786)

Pathways
* Glycolysis / Gluconeogenesis (map00010)
* Galactose metabolism (map00052)
* Starch and sucrose metabolism (map00500)
* Amino sugar and nucleotide sugar metabolism (map00520)
* Streptomycin biosynthesis (map00521)
* Neomycin, kanamycin and gentamicin biosynthesis (map00524)
* Metabolic pathways (map01100)
* Biosynthesis of secondary metabolites (map01110)
* Microbial metabolism in diverse environments (map01120)
* Carbon metabolism (map01200)
* Biosynthesis of nucleotide sugars (map01250)

Modules
* Glycolysis (Embden-Meyerhof pathway), glucose => pyruvate (M00001)
* UDP-Glc biosynthesis, Glc => UDP-Glc (M00549)

Functional classification
* Enzymes > 2. Transferases > 2.7  Transferring phosphorus-containing groups > 2.7.1  Phosphotransferases with an alcohol group as acceptor > 2.7.1.2  glucokinase

Genes in model organisms
* Bacillus subtilis subsp. subtilis 168: glcK
* Mycobacterium tuberculosis H37Rv: Rv0650
* Synechocystis sp. PCC 6803: xylR

Cross-references
* COG: COG1940
* GO: 0004340

References
* Hansen T and Schonheit P. ATP-dependent glucokinase from the hyperthermophilic bacterium Thermotoga maritima represents an extremely thermophilic ROK glucokinase with high substrate specificity. FEMS Microbiol Lett 226:405-11 (2003) doi:10.1016/S0378-1097(03)00642-6
